MNXR131390: reaction in the MetaNetX namespace

Reaction: GMP + L-Tryptophan methylester = 2(S)-[Guanosyl-5'-(phosphorylamino)]-3-(3-indolyl)propionic acid methyl ester + H2O
Not balanced or not checked.
EC numbers: 3

The same reaction in each source database:
- SABIO-RK 12585: H2O + 2(S)-[Guanosyl-5'-(phosphorylamino)]-3-(3-indolyl)propionic acid methyl ester = GMP + L-Tryptophan methylester
